MKS1 (Meckel syndrome, type 1)
Signalling relations curated in SPIKE. Organism: Homo sapiens.

Interacts with: DDX24 (Y2H) [PMID 16169070, 17145710]